Gluconeogenesis in Synechococcus sp. (strain CC9902)

Class: Carbohydrate biosynthesis

Member: Glucose-6-phosphate isomerase, gene pgi (Syncc9902_1105), UniProt Q3AXV8, EC 5.3.1.9
  alpha-D-glucose 6-phosphate = beta-D-fructose 6-phosphate [RHEA:11816]
  Location: Cytoplasm
  Function: Catalyzes the reversible isomerization of glucose-6-phosphate to fructose-6-phosphate.
  Evidence for the pathway: by sequence model
Member: Triosephosphate isomerase, gene tpiA (Syncc9902_0830), UniProt Q3AYN1, EC 5.3.1.1
  D-glyceraldehyde 3-phosphate = dihydroxyacetone phosphate [RHEA:18585]
  Location: Cytoplasm
  Function: Involved in the gluconeogenesis. Catalyzes stereospecifically the conversion of dihydroxyacetone phosphate (DHAP) to D-glyceraldehyde-3-phosphate (G3P).
  Evidence for the pathway: by sequence model
